MNXR197288: reaction in the MetaNetX namespace

Reaction: S-nitrosoglutathione (MNXM1095288) + H(+) (MNXM1) + NADPH (MNXM738702) = S-(hydroxysulfenamide)glutathione (MNXM165123) + NADP(+) (MNXM5)
Mass and charge balanced.
Compounds:
- S-nitrosoglutathione (MNXM1095288; chebi:145544), C10H15N4O7S, charge -1, SMILES [NH3+][C@@H](CCC(=O)N[C@@H](CSN=O)C(=O)NCC(=O)[O-])C(=O)[O-]
- H(+) (MNXM1; mnx:PROTON), H, charge 1, SMILES [H+]
- NADPH (MNXM738702; chebi:57783), C21H26N7O17P3, charge -4, SMILES NC(=O)C1=CN([C@@H]2O[C@H](COP(=O)([O-])OP(=O)([O-])OC[C@H]3O[C@@H](N4C=NC5=C4N=CN=C5N)[C@H](OP(=O)([O-])[O-])[C@@H]3O)[C@@H](O)[C@H]2O)C=CC1
- S-(hydroxysulfenamide)glutathione (MNXM165123; chebi:229723), C10H17N4O7S, charge -1, SMILES [NH3+][C@@H](CCC(=O)N[C@@H](CSNO)C(=O)NCC(=O)[O-])C(=O)[O-]
- NADP(+) (MNXM5; chebi:58349), C21H25N7O17P3, charge -3, SMILES NC(=O)C1=CC=C[N+]([C@@H]2O[C@H](COP(=O)([O-])OP(=O)([O-])OC[C@H]3O[C@@H](N4C=NC5=C4N=CN=C5N)[C@H](OP(=O)([O-])[O-])[C@@H]3O)[C@@H](O)[C@H]2O)=C1

The same reaction in each source database:
- Rhea 63500: S-nitrosoglutathione + NADPH + H(+) = S-(hydroxysulfenamide)glutathione + NADP(+)
